# Homoserine O-acetyltransferase (gene METAA, UniProt A6L1Z3, HMDBP13997); also called HAT, Homoserine transacetylase, HTA

Organism: Phocaeicola vulgatus ATCC 8482
EC: 2.3.1.31
Specific function: Transfers an acetyl group from acetyl-CoA to L-homoserine, forming acetyl-L-homoserine.
Domains: HTS (PF04204)

## Pathways
Biosynthesis of amino acids (map01230); Biosynthesis of secondary metabolites (map01110); Cysteine and methionine metabolism (map00270); L-methionine biosynthesis via de novo pathway; Sulfur metabolism (map00920)

## Gene Ontology
Biological process: L-methionine biosynthetic process from homoserine via O-succinyl-L-homoserine and cystathionine
Cellular component: cytoplasm
Molecular function: homoserine O-acetyltransferase activity; homoserine O-succinyltransferase activity

## References
PMID 17579514